Automatic matches of the figure's words to Homo sapiens gene names (unchecked): CYP17A1, CYP11A1, HSD3B2

Caption: Potential pathways of androstenedione synthesis in the human adrenal gland. Cholesterol is converted to pregnenolone by CYP11A1. Conversion of pregnenolone to androstenedione might take place by either of two pathways. In the Δ5pathway, pregnenolone undergoes 17α-hydroxylation to 17α-hydroxypregnenolone and scission of the C17-C20 bond to yield DHEA, both catalyzed by CYP17. HSD3B2 can also convert each Δ5 steroid to its corresponding Δ4 steroid, including androstenedione. For progesterone to be converted to testosterone, it must follow a Δ4pathway through 17α-hydroxyprogesterone and to androstenedione. However, CYP17 in human adrenal gland have high 17, 20-lyase activity only in the Δ5pathway ($). This figure was reproduced based on a previous study [].
Paper: Human adrenal cells that express both 3β-hydroxysteroid dehydrogenase type 2 (HSD3B2) and cytochrome b5 (CYB5A) contribute to adrenal androstenedione production. Yasuhiro Nakamura, et al. J Steroid Biochem Mol Biol. ;123(0):122-126. PMC4269365, Figure 1
Pathway figure: Potential pathways of androstenedione synthesis in the human adrenal gland
